EC 1.14.11.52: validamycin A dioxygenase

Class: Oxidoreductases (EC 1.-.-.-) > Acting on paired donors, with incorporation or reduction of molecular oxygen. The oxygen incorporated need not be derived from O2 (EC 1.14.-.-) > With 2-oxoglutarate as one donor, and incorporation of one atom each of oxygen into both donors (EC 1.14.11.-)
Reaction catalysed:
- validamycin A + 2-oxoglutarate + O2 = validamycin B + succinate + CO2 + H(+)
Rhea reactions: validamycin A + 2-oxoglutarate + O2 = validamycin B + succinate + CO2 + H(+) (RHEA:48752)
Comments:
- The enzyme was characterized from the bacterium Streptomyces hygroscopicus subsp. limoneus.
Cofactors recorded on its proteins: Fe(2+) (1)
Pathways recorded on its proteins:
- Antibiotic biosynthesis (1)

Swiss-Prot proteins (1 in 1 organisms):
- Streptomyces hygroscopicus subsp. limoneus: vldW (Q15JG7)
